Relations of Homo sapiens RPS6 in Comparative Toxicogenomics Database, through Pathway Commons
Pathway Commons computed the links between genes from records about chemicals. Many just mean that two genes share a chemical or a treatment in the cited papers.

RPS6 has its expression controlled by FGF2 [PMID 37664457]; INS [PMID 28628672]; LARP1 [PMID 25940091]; MSMO1 [PMID 23125191]; NAT10 [PMID 35877022]; PDGFB; PRKAA1 [PMID 26643070].
RPS6 has its state changed by ABCB1 [PMID 20372086]; AHR [PMID 31676321]; AKT1 [PMID 10748124, 11940578, 12193593, 12438239, 12909616, 14998784 and 187 more]; AQP7 [PMID 11972053, 32406909]; AQP9 [PMID 11972053, 19341753, 32406909]; AR [PMID 21036700]; AS3MT [PMID 28537708, 32406909]; BIN1 [PMID 20372086]; CFTR [PMID 20372086]; CSF2; CTSL [PMID 23968587, 32406909]; CXCL8; CYP7A1 [PMID 28275691]; ERBB2 [PMID 20453058]; FLT3LG; GSTO1 [PMID 16930657, 32406909]; HRAS; IGF1; IL2; IL3; INS [PMID 23799852]; KITLG; MET; MTOR [PMID 10748124, 11513750, 11940578, 12193593, 12438239, 12909616 and 196 more]; OGA.
RPS6 has its state changed by PDK1 [PMID 20361045]; PIK3CA [PMID 20453058]; PKM [PMID 14673156, 17908691, 20169165]; PNP [PMID 12928150, 19248796, 32406909]; PRKAA1; PRKAA2; PRKCH; PTEN [PMID 20453058]; PTGER1 [PMID 20335389]; RPS6KB1 [PMID 9528986, 10092671, 10373522, 10748124, 10912999, 11513750 and 250 more]; SLCO1B1 [PMID 16479312, 32406909]; TGFA [PMID 21266357]; TGFB1 [PMID 28342888]; TNF; TSC2 [PMID 20169165, 24304514, 31676321].
RPS6 is affected by (+)-Tetrandrine [PMID 25266202]; (-)-gambogic acid [PMID 19433130]; (R,R,R)-alpha-tocopherol [PMID 22343715]; 17beta-estradiol [PMID 11179685, 16033851, 30641053]; 17beta-hydroxy-17-methylestra-4,9,11-trien-3-one [PMID 17220478]; 2,3,7,8-tetrachlorodibenzodioxine [PMID 11179685]; 2,4,6-tribromophenol [PMID 31675489]; 2,4-dibromophenyl 2,4,6-tribromophenyl ether [PMID 31675489]; 2-(2-amino-3-methoxyphenyl)chromen-4-one [PMID 15297429]; 2-deoxy-D-glucose [PMID 23363784]; 2-hydroxylinoleic acid [PMID 32397857]; 3,3',5,5'-tetrabromobisphenol A [PMID 31675489]; 3,3'-diindolylmethane [PMID 11179685]; 3-isobutyl-1-methyl-7H-xanthine [PMID 28628672]; 4,4'-sulfonyldiphenol [PMID 28628672, 34186270]; 5'-S-methyl-5'-thioadenosine [PMID 31712395]; 5-azacytidine [PMID 21245298]; AICA ribonucleotide [PMID 19625624]; AZD4547 [PMID 26853465]; Alpinetin [PMID 31676321]; Amino Acids [PMID 25940091, 28275691]; Arsenic Trioxide [PMID 14633726, 21889928, 25419056, 29574283]; BKM120 [PMID 23151917, 24576621]; Bardoxolone methyl [PMID 28790194, 35929395]; Betanin [PMID 37401526].
RPS6 is affected by Bisphenol B [PMID 34186270]; Butylparaben [PMID 29319206]; CH-223191 [PMID 31676321]; Chitosamine [PMID 19254699]; Cobimetinib [PMID 22084396]; Cuprizon [PMID 34122009]; Dasatinib [PMID 17962511, 20629079]; EPZ015666 [PMID 31712395]; FR900359 [PMID 37730182]; Gingerenone A [PMID 26242912]; Glucosamine [PMID 19254699]; LY294002 [PMID 12939469, 15297429, 15778701, 16412023, 17148679, 17606477 and 3 more]; Lactic Acid [PMID 30851411]; N-[2-(4-bromocinnamylamino)ethyl]isoquinoline-5-sulfonamide [PMID 10998351]; PD173074 [PMID 15377668]; Resveratrol [PMID 15297429, 17534123, 17554206, 19471118, 19827268, 20080969 and 7 more]; Temsirolimus [PMID 16195324, 21358348, 24392034]; Terfenadine [PMID 20570632]; U0126 [PMID 19478560]; ZSTK-474 [PMID 23873848]; acetaldehyde [PMID 16962100]; acetylsalicylic acid [PMID 23363784]; anthra[1,9-cd]pyrazol-6(2H)-one [PMID 12534346]; antineoplastic agent [PMID 23125191]; arsenite(3-) [PMID 32406909].
RPS6 is affected by artenimol; avobenzone [PMID 29981360]; azoxystrobin [PMID 33512557]; berberine [PMID 23363784]; bicalutamide [PMID 21036700]; bis(2-chloroethyl) sulfide [PMID 19845377]; bisphenol A [PMID 18214933, 21890461, 23222814, 25181051, 28628672, 30903817 and 5 more]; bisphenol F [PMID 28628672, 34186270]; cadmium atom [PMID 35301059]; cadmium dichloride [PMID 28342888]; caffeine [PMID 21081844, 35688186]; calciol [PMID 23363784]; calyculin a [PMID 18790744]; cannabidiol [PMID 28392768, 30096889]; capivasertib [PMID 26853465, 32397857]; chloropicrin [PMID 26352163]; cholesterol [PMID 28275691]; chrysophanol [PMID 30300626]; cisplatin [PMID 21358348, 27594783]; cobalt dichloride [PMID 24386346]; cobimetinib [PMID 22084396]; coumarin [PMID 35688186]; crizotinib [PMID 22034911]; curcumin [PMID 18790744, 21450334, 23222814, 34634291]; cyclosporin A [PMID 20106945].
RPS6 is affected by dactolisib [PMID 21372221, 21464613, 21498705, 22415236, 23151917, 25640480]; deguelin [PMID 19139008, 27255535]; dexamethasone [PMID 28628672]; dibutylstannane [PMID 36372856]; dicrotophos [PMID 28302478]; dimethyl sulfoxide [PMID 36708981]; dioxygen [PMID 23036488]; docosahexaenoic acid [PMID 27041074]; dorsomorphin [PMID 19625624, 31900833]; enzacamene [PMID 30597193]; enzyme inhibitor [PMID 23301498]; erlotinib hydrochloride [PMID 23125191, 23440206]; etoposide [PMID 23396362]; everolimus [PMID 16033851, 21372221, 22885370, 23151917, 23300809, 24386346 and 1 more]; fasudil [PMID 10998351]; ginsenoside Rg1 [PMID 24386346]; hexadecanoic acid [PMID 28073184]; imatinib methanesulfonate [PMID 15604220, 35182693]; indometacin [PMID 28628672]; ivermectin [PMID 32959892]; lead(0) [PMID 28903495]; letrozole [PMID 16033851]; lipopolysaccharide [PMID 19675143]; lonidamine [PMID 21889928]; loratadine [PMID 20570632].
RPS6 is affected by mechlorethamine [PMID 36708981]; metformin [PMID 22492524, 23363784]; methotrexate [PMID 24449571]; microcystin-LR [PMID 26506538]; mycophenolic acid [PMID 15604220]; niclosamide [PMID 27542212]; ochratoxin A [PMID 25002221, 31154016]; omipalisib [PMID 21464613]; orlistat [PMID 32045588]; pentachlorophenol [PMID 36372856]; perfluorooctanoic acid [PMID 32068100]; phorbol 13-acetate 12-myristate [PMID 16832347]; picoxystrobin [PMID 33512557]; pioglitazone [PMID 26643070, 32589349]; prostaglandin E2 [PMID 20335389]; pyrvinium [PMID 27542212]; quercetin [PMID 10998351]; ribonucleotide; rigosertib [PMID 23873848]; rimonabant [PMID 30687088]; rotenone [PMID 33512557]; sirolimus [PMID 1614535, 9836529, 10373522, 12939469, 14502240, 15297429 and 36 more]; sodium arsenite [PMID 30528433]; sorafenib [PMID 23036488]; sotorasib [PMID 31666701].
RPS6 is affected by sulforaphane [PMID 28790194]; sulprostone [PMID 20335389]; sunitinib [PMID 31533062]; tanespimycin [PMID 17121904, 27255535]; testosterone [PMID 21036700]; tributylstannane [PMID 36372856]; troglitazone [PMID 16825603]; vandetanib [PMID 23799852]; vorinostat [PMID 18850582]; wortmannin [PMID 20335389, 23001822]; zinc pyrithione [PMID 21557991].
RPS6 is in a complex with EIF4G1; G3BP1; LARP1; NDRG1.